Reaction catalysed:
- L-seryl-[protein] + ATP = O-phospho-L-seryl-[protein] + ADP + H(+)
- L-threonyl-[protein] + ATP = O-phospho-L-threonyl-[protein] + ADP + H(+)
Rhea reactions: L-seryl-[protein] + ATP = O-phospho-L-seryl-[protein] + ADP + H(+) (RHEA:17989); L-threonyl-[protein] + ATP = O-phospho-L-threonyl-[protein] + ADP + H(+) (RHEA:46608)
Cofactors recorded on its proteins: Mg(2+) (8)

Swiss-Prot proteins (11 in 7 organisms):
- Arabidopsis thaliana (Mouse-ear cress): NEK6 (Q9LT35), NEK7 (Q9LHI7)
- Caenorhabditis elegans: nekl-3 (G5EFM9)
- Homo sapiens (Human): NEK6 (Q9HC98), NEK7 (Q8TDX7)
- Mus musculus (Mouse): Nek6 (Q9ES70), Nek7 (Q9ES74)
- Oryza sativa subsp. japonica (Rice): NEK6 (Q6YY75)
- Rattus norvegicus (Rat): Nek6 (P59895), Nek7 (D3ZBE5)
- Sus scrofa (Pig): NEK6 (A2BD05)

This is EC 2.7.11.34, NEK6-subfamily protein kinase.
Class: Transferases (EC 2.-.-.-) > Transferring phosphorus-containing groups (EC 2.7.-.-) > Protein-serine/threonine kinases (EC 2.7.11.-)
Comments:
- Requires Mg(2+).
- NEK6 subfamily kinases are present in animals, though lost in insects, and include human NEK6 and NEK7 and C. elegans nekl-3.
- They are activated in mitosis by phosphorylation by NEK9, and phosphorylate cytoskeletal proteins including EML4, KIF11A and KIF14. In C. elegans, nekl-3 is involved in clathrin-mediated endocytosis.
- In peptide arrays, NEK6 prefers to phosphorylate Ser residues, with hydrophobic residues at -2 and +1 and charged residues at -1, -2 and +2.
